Reaction catalysed:
- a 2'-unsubstituted isoflavone + reduced [NADPH--hemoprotein reductase] + O2 = a 2'-hydroxyisoflavone + oxidized [NADPH--hemoprotein reductase] + H2O + H(+)
Rhea reactions: formononetin + reduced [NADPH--hemoprotein reductase] + O2 = 2'-hydroxyformononetin + oxidized [NADPH--hemoprotein reductase] + H2O + H(+) (RHEA:12388); a 2'-unsubstituted isoflavone + reduced [NADPH--hemoprotein reductase] + O2 = a 2'-hydroxyisoflavone + oxidized [NADPH--hemoprotein reductase] + H2O + H(+) (RHEA:18849); daidzein + reduced [NADPH--hemoprotein reductase] + O2 = 2'-hydroxydaidzein + oxidized [NADPH--hemoprotein reductase] + H2O + H(+) (RHEA:53208); genistein + reduced [NADPH--hemoprotein reductase] + O2 = 2'-hydroxygenistein + oxidized [NADPH--hemoprotein reductase] + H2O + H(+) (RHEA:56108)
Cofactors recorded on its proteins: heme (1)

Swiss-Prot proteins (1 in 1 organisms):
- Glycyrrhiza echinata (Licorice): CYP81E1 (P93147)

This is EC 1.14.14.90, isoflavone 2'-hydroxylase.
Other names: CYP81E1; CYP Ge-3; isoflavone 2'-monooxygenase
Class: Oxidoreductases (EC 1.-.-.-) > Acting on paired donors, with incorporation or reduction of molecular oxygen. The oxygen incorporated need not be derived from O2 (EC 1.14.-.-) > With reduced flavin or flavoprotein as one donor, and incorporation of one atom of oxygen (EC 1.14.14.-)
Comments:
- A cytochrome P450 (heme-thiolate) protein.
- Acts on daidzein, formononetin and genistein.
- EC 1.14.14.89 has the same reaction but is more specific as it requires a 4'-methoxyisoflavone.
- Formerly EC 1.14.13.89.
